Curated chemical-gene interactions, Comparative Toxicogenomics Database
Organism: Homo sapiens

Interactions in context:
- the compound inhibits the reaction [F2 protein binds to SERPINC1 protein] (PMID 2020943)

Effects on cell and tissue processes:
- the compound results in increased histamine secretion mediated by immunoglobulin, in Basophils, Cells, Cultured (PMID 9534695)

Compound: Ioxaglic Acid (MeSH D007485)
